Glycogen degradation in Salmonella enteritidis PT4 (strain P125109)

Class: Glycan degradation

Member: Glycogen debranching enzyme, gene glgX (SEN3361), UniProt B5R396, EC 3.2.1.196
  Hydrolysis of (1->6)-alpha-D-glucosidic linkages to branches with degrees of polymerization of three or four glucose residues in limit dextrin.
  Evidence for the pathway: by sequence model
